# bZIP transcription factor complex, BATF2-HLF
Organism: Homo sapiens
Complex Portal accession: CPX-7081
Also called: HLF-BATF2 transcription factor complex
Assembly: Heterodimer

Transcription factor complex which binds to a specific DNA consensus sequence to regulate transcription. The DNA recognition sequence depends on the composition of the bZIP dimer with the complex either binding to the preferred region of one of the partners or to a novel bZIP cognate site.

Properties: Dimerization is mediated by the basic leucine-zipper (bZIP) 60-80 amino acid domain, consisting of a highly conserved DNA binding basic region and a more diversified leucine zipper dimerization region. The latter domain adopts an alpha helical structure where leucine, or leucine-like, side chains line up on the same side of the helix and interact with the alpha helix of the leucine zipper of the other family member to enable dimer formation. DNA binding specificity appears to be linked to low-affinity binding sites which guide transcription factors to their cognate target sites.

Gene Ontology: regulation of transcription by RNA polymerase II (GO:0006357); nucleus (GO:0005634); RNA polymerase II transcription regulatory region sequence-specific DNA binding (GO:0000977); DNA-binding transcription factor activity, RNA polymerase II-specific (GO:0000981); RNA polymerase II transcription regulator complex (GO:0090575)

Components:
- HLF (Transcription factor HLF, UniProt Q16534), 1 copy
- BATF2 (Basic leucine zipper transcriptional factor ATF-like 2, UniProt Q8N1L9), 1 copy

Evidence: physical interaction evidence used in manual assertion (ECO:0000353); intact:EBI-26589414
References: PMID 28186491, PMID 23661758